ebselen
Homo sapiens, Comparative Toxicogenomics Database, MeSH C042986

Ebselen results in decreased activity of protein:
- ALOX5 (PMID 7590103)
- PHOSPHO1 (PMID 17227223)

Ebselen results in increased expression of protein:
- COX4I1 (PMID 27385396)

Ebselen results in increased activity of protein:
- HSF1 (PMID 34170685)

Ebselen results in decreased susceptibility to protein mutant form:
- SOD1 (PMID 16702190)

Interactions in context:
- ebselen inhibits the reaction [TGFB1 protein results in increased expression of ACTA2 protein] (PMID 16757516)
- ebselen inhibits the reaction [Hydrogen Peroxide results in increased expression of ADAM9 protein] (PMID 17018608)
- ebselen inhibits the reaction [Mechlorethamine results in increased activity of CASP3 protein] (PMID 23649643)
- ebselen inhibits the reaction [Mechlorethamine results in increased activity of CASP9 protein] (PMID 23649643)
- ebselen inhibits the reaction [FMR1 5' UTR mutant form results in decreased activity of CS protein] (PMID 27385396)
- ebselen inhibits the reaction [Lipopolysaccharides results in increased expression of CXCL8 mRNA] (PMID 14572605)
- ebselen inhibits the reaction [Lipopolysaccharides results in increased secretion of CXCL8 protein] (PMID 14572605)
- ebselen inhibits the reaction [Peroxynitrous Acid results in increased expression of CXCL8 mRNA] (PMID 14572605)
- ebselen inhibits the reaction [Peroxynitrous Acid results in increased expression of CXCL8 protein] (PMID 14572605)
- ebselen binds to and results in decreased activity of EPHX2 protein (PMID 23219563)
- ebselen inhibits the reaction [Lipopolysaccharides affects the localization of and affects the activity of FOS protein] (PMID 14572605)
- ebselen inhibits the reaction [Peroxynitrous Acid affects the localization of and affects the activity of FOS protein] (PMID 14572605)
- ebselen inhibits the reaction [Methylmercury Compounds results in decreased activity of GPX1 protein] (PMID 28383113)
- ebselen inhibits the reaction [Acetylcysteine inhibits the reaction [Oxygen deficiency results in increased activity of HIF1A protein]] (PMID 19374849)
- ebselen inhibits the reaction [Acetylcysteine inhibits the reaction [Oxygen deficiency results in increased expression of HIF1A mRNA]] (PMID 19374849)
- ebselen inhibits the reaction [glutathione glycylethyl ester inhibits the reaction [Oxygen deficiency results in increased activity of HIF1A protein]] (PMID 19374849)
- ebselen inhibits the reaction [glutathione glycylethyl ester inhibits the reaction [Oxygen deficiency results in increased expression of HIF1A mRNA]] (PMID 19374849)
- ebselen inhibits the reaction [Lipopolysaccharides affects the localization of and affects the activity of RELA protein] (PMID 14572605)
- ebselen inhibits the reaction [Peroxynitrous Acid affects the localization of and affects the activity of RELA protein] (PMID 14572605)
- ebselen inhibits the reaction [SLC11A2 protein results in increased uptake of Iron] (PMID 16984886)
- ebselen inhibits the reaction [TGFB1 protein results in increased phosphorylation of SMAD3 protein] (PMID 21131394)
- ebselen results in increased expression of and results in increased activity of TXNRD1 protein (PMID 28383113)
- ebselen inhibits the reaction [Zinc binds to XPA protein] (PMID 15265038)

Effects on cell and tissue processes:
- ebselen inhibits the reaction [7-ketocholesterol results in increased apoptotic process], in Umbilical Veins, Endothelium, Cells, Cultured (PMID 12450566)
- ebselen inhibits the reaction [cholest-5-en-3 beta,7 alpha-diol results in increased apoptotic process], in Umbilical Veins, Endothelium, Cells, Cultured (PMID 12450566)
- ebselen inhibits the reaction [N-arachidonoylalanine results in decreased cellular metabolic process], in Hypopharynx, Cell Line, Tumor (PMID 27411387)
- ebselen inhibits the reaction [N-arachidonoylalanine results in decreased cellular metabolic process], in Larynx, Cell Line, Tumor (PMID 27411387)
- ebselen inhibits the reaction [synaptamide results in decreased cellular metabolic process], in Hypopharynx, Cell Line, Tumor (PMID 27411387)
- ebselen inhibits the reaction [synaptamide results in decreased cellular metabolic process], in Larynx, Cell Line, Tumor (PMID 27411387)
